Evolocumab (USAN/INN)
KEGG drug D10557
Also called: Evolocumab (genetical recombination) (JAN); Repatha (TN)

## Properties
* Formula: C6242H9648N1668O1996S56
* Exact mass: 141700.9089
* Mol weight: 141789.12
* Type: Peptide Monoclonal antibody
* Sequence: (Heavy chain) EVQLVQSGAE VKKPGASVKV SCKASGYTLT SYGISWVRQA PGQGLEWMGW VSFYNGNTNY AQKLQGRGTM TTDPSTSTAY MELRSLRSDD TAVYYCARGY GMDVWGQGTT VTVSSASTKG PSVFPLAPCS RSTSESTAAL GCLVKDYFPE PVTVSWNSGA LTSGVHTFPA VLQSSGLYSL SSVVTVPSSN FGTQTYTCNV DHKPSNTKVD KTVERKCCVE CPPCPAPPVA GPSVFLFPPK PKDTLMISRT PEVTCVVVDV SHEDPEVQFN WYVDGVEVHN AKTKPREEQF NSTFRVVSVL TVVHQDWLNG KEYKCKVSNK GLPAPIEKTI SKTKGQPREP QVYTLPPSRE EMTKNQVSLT CLVKGFYPSD IAVEWESNGQ PENNYKTTPP MLDSDGSFFL YSKLTVDKSR WQQGNVFSCS VMHEALHNHY TQKSLSLSPG K (Light chain) ESALTQPASV SGSPGQSITI SCTGTSSDVG GYNSVSWYQQ HPGKAPKLMI YEVSNRPSGV SNRFSGSKSG NTASLTISGL QAEDEADYYC NSYTSTSMVF GGGTKLTVLG QPKAAPSVTL FPPSSEELQA NKATLVCLIS DFYPGAVTVA WKADSSPVKA GVETTTPSKQ SNNKYAASSY LSLTPEQWKS HRSYSCQVTH EGSTVEKTVA PTECS (Disulfide bridge: H22-H96, H129-L124, H142-H198, H217-H'217, H218-H'218, H221-H'221, H224-H'224, H255-H315, H361-H419, H'22-H'96, H'129-L'214, H'142-H'198, H'255-H'315, H'361-H'419, L22-L90, L137-L196, L'22-L'90, L'137-L'196)

## Efficacy
* Antihyperlipidemic, Anti-PCSK9 antibody

## Diseases
* Primary hyperlipidemia
* Homozygous familial hypercholesterolemia
* Heterozygous familial hypercholesterolemia

## Targets
* PCSK9

## Pathways of the targets
* Cholesterol metabolism (hsa04979)

## Class
* Hypolipidemic agent
* DG01946  Hypolipidemic agent
* DG03128  Anti-PCSK9 antibody and siRNA

## Classification
* Anatomical Therapeutic Chemical (ATC) classification > C CARDIOVASCULAR SYSTEM > C10 LIPID MODIFYING AGENTS > C10A LIPID MODIFYING AGENTS, PLAIN > C10AX Other lipid modifying agents > C10AX13 Evolocumab
* USP drug classification > Cardiovascular Agents > Dyslipidemics, PCSK9 Inhibitor > Evolocumab
* Therapeutic category of drugs in Japan > 2  Agents affecting individual organs > 21  Cardiovascular agents > 218  Hyperlipidemia agents > 2189  Others
* Drug groups > Hypolipidemic agent > DG01946  Hypolipidemic agent > DG03128  Anti-PCSK9 antibody and siRNA
* Target-based classification of drugs > Peptidases and inhibitors > Serine peptidases > Subtilisin family > PCSK9
* New drug approvals in the USA [br08319.html] > New molecular entities and new therapeutic biological products
* New drug approvals in Europe [br08329.html] > European public assessment reports (EPAR) authorised medicine
* New drug approvals in Japan [br08318.html] > Drugs with new active ingredients
* New drug approvals in the USA, Europe and Japan [br08328.html] > Approval dates by FDA, EMA and PMDA

## Comment
* Therapeutic category: 2189
* ATC code: C10AX13
* Product: D10557<JP/US>

## Cross-references
* CAS: 1256937-27-5 1420806-15-0
* PubChem: 254741519
